bisphenol S
Brachionus koreanus, Comparative Toxicogenomics Database, MeSH C543008

Effects on cell and tissue processes:
- bisphenol S results in increased detoxification, in Tissues (PMID 29604499)
- [bisphenol S results in increased glutathione transferase activity] which results in increased glutathione derivative biosynthetic process, in Tissues (PMID 29604499)
- bisphenol S results in increased glutathione transferase activity, in Tissues (PMID 29604499)
- bisphenol S results in increased oxidoreductase activity, acting on paired donors, with incorporation or reduction of molecular oxygen, reduced flavin or flavoprotein as one donor, and incorporation of one atom of oxygen, in Tissues (PMID 29604499)
- bisphenol S results in increased positive regulation of reactive oxygen species biosynthetic process, in Tissues (PMID 29604499)
- bisphenol S affects xenobiotic transport, in Tissues (PMID 29604499)
